ZNF330 (Homo sapiens): relations recorded in Comparative Toxicogenomics Database

ZNF330 is affected by 2,3,7,8-tetrachlorodibenzodioxine [PMID 17101203]; 2-methylcholine [PMID 21179406]; 5-aza-2'-deoxycytidine [PMID 23300844]; Lactic Acid [PMID 30851411]; N(alpha)-methyl-L-tryptophan [PMID 31054353]; aristolochic acid A [PMID 33212167]; atrazine [PMID 22378314]; benzo[a]pyrene [PMID 27901495]; carbamazepine [PMID 25979313]; cisplatin [PMID 23300844]; copper(II) sulfate [PMID 19549813]; cyclosporin A [PMID 25562108]; dicrotophos [PMID 28302478]; doxorubicin [PMID 29803840]; methylparaben [PMID 31745603]; phenobarbital [PMID 19159669]; pinosylvin [PMID 23333577]; valproic acid [PMID 23179753, 25979313, 29154799]; vorinostat [PMID 27188386].